MNXR157303: FAD 27

Reaction: NADH + acetyl-CoA + FADH2 + propanoyl-CoA = FAD + CoA + Pentanoyl-CoA + NAD(+)
Not balanced or not checked.
Compounds:
- NADH (MNXM10; chebi:57945), C21H27N7O14P2, charge -2, SMILES NC(=O)C1=CN([C@@H]2O[C@H](COP(=O)([O-])OP(=O)([O-])OC[C@H]3O[C@@H](N4C=NC5=C4N=CN=C5N)[C@H](O)[C@@H]3O)[C@@H](O)[C@H]2O)C=CC1
- acetyl-CoA (MNXM1104266; chebi:57288), C23H34N7O17P3S, charge -4, SMILES CC(=O)SCCNC(=O)CCNC(=O)[C@H](O)C(C)(C)COP(=O)([O-])OP(=O)([O-])OC[C@H]1O[C@@H](N2C=NC3=C2N=CN=C3N)[C@H](O)[C@@H]1OP(=O)([O-])[O-]
- FADH2 (MNXM1105762; chebi:58307), C27H33N9O15P2, charge -2, SMILES CC1=CC2=C(C=C1C)N(C[C@H](O)[C@H](O)[C@H](O)COP(=O)([O-])OP(=O)([O-])OC[C@H]1O[C@@H](N3C=NC4=C3N=CN=C4N)[C@H](O)[C@@H]1O)C1=C(N2)C(=O)NC(=O)N1
- propanoyl-CoA (MNXM1364266; chebi:57392), C24H36N7O17P3S, charge -4, SMILES CCC(=O)SCCNC(=O)CCNC(=O)[C@H](O)C(C)(C)COP(=O)([O-])OP(=O)([O-])OC[C@H]1O[C@@H](N2C=NC3=C2N=CN=C3N)[C@H](O)[C@@H]1OP(=O)([O-])[O-]
- FAD (MNXM1364149; chebi:57692), C27H33N9O15P2, charge 0, SMILES CC1=CC2=C(C=C1C)N(C[C@H](O)[C@H](O)[C@H](O)COP(=O)(O)OP(=O)(O)OC[C@H]1O[C@@H](N3C=NC4=C3N=CN=C4N)[C@H](O)[C@@H]1O)C1=NC(=O)NC(=O)C1=N2
- CoA (MNXM727276; chebi:57287), C21H32N7O16P3S, charge -4, SMILES CC(C)(COP(=O)([O-])OP(=O)([O-])OC[C@H]1O[C@@H](N2C=NC3=C2N=CN=C3N)[C@H](O)[C@@H]1OP(=O)([O-])[O-])[C@@H](O)C(=O)NCCC(=O)NCCS
- Pentanoyl-CoA (MNXM733470; biggM:ptcoa)
- NAD(+) (MNXM8; chebi:57540), C21H26N7O14P2, charge -1, SMILES NC(=O)C1=CC=C[N+]([C@@H]2O[C@H](COP(=O)([O-])OP(=O)([O-])OC[C@H]3O[C@@H](N4C=NC5=C4N=CN=C5N)[C@H](O)[C@@H]3O)[C@@H](O)[C@H]2O)=C1

The same reaction in each source database:
- BiGG FAD_27 (FAD 27): Acetyl-CoA + Flavin adenine dinucleotide reduced + Nicotinamide adenine dinucleotide - reduced + Propanoyl-CoA = Coenzyme A + Flavin adenine dinucleotide oxidized + Nicotinamide adenine dinucleotide + Pentanoyl-CoA
